Enzyme: magnolysin
EC 3.4.24.62
Class: Hydrolases > Acting on peptide bonds (peptidases) > Metalloendopeptidases
Also called: bovine neurosecretory granule protease cleaving pro-oxytocin/neurophysin; pro-oxytocin/neurophysin convertase; prooxyphysin proteinase; pro-oxytocin convertase

## Reaction
- Hydrolysis of polypeptides with Arg or Lys in P1 and P2, e.g. to hydrolyse pro-oxytocin at -Lys-Arg!Ala-Val-. The specificity further depends on the organization of a beta-turn-alpha-helix of nine or more residues containing the paired basic amino acids near the centre [3]

## Comment
- An endopeptidase of 58 kDa known from bovine pituitary neurosecretory granules and bovine and human corpus luteum [4,5]. Inhibited by EDTA [1]

## History
- EC 3.4.24.62 created 1995

## References
- Clamagirand C et al. Partial purification and functional properties of an endoprotease from bovine neurosecretory granules cleaving proocytocin/neurophysin peptides at the basic amino acid doublet. Biochemistry 26:6018-23 (1987) PMID:2825769
- Creminon C et al. Synthetic peptide substrates as models to study a pro-ocytocin/neurophysin converting enzyme. J Chromatogr 440:439-48 (1988) PMID:3042797
- Brakch N et al. Processing endoprotease recognizes a structural feature at the cleavage site of peptide prohormones. The pro-ocytocin/neurophysin model. J Biol Chem 264:15912-6 (1989) PMID:2674120
- Plevrakis I et al. Proocytocin/neurophysin convertase from bovine neurohypophysis and corpus luteum secretory granules: complete purification, structure-function relationships, and competitive inhibitor. Biochemistry 28:2705-10 (1989) PMID:2659078
- Guillou MD et al. Evidence for the presence of pro-oxytocin/neurophysin-converting enzyme in the human ovary. J Endocrinol 142:345-52 (1994) PMID:7931007
